Pathway figure: The proposed hypothesis model showing that miR-148a-3p positively regulates neuronal apoptosis via activating the PI3K-AKT signaling pathway by targeting SYNJ1
Paper: MicroRNA expression profiling after recurrent febrile seizures in rat and emerging role of miR-148a-3p/SYNJ1 axis. Jian Xu, et al. Sci Rep. 2021;11:1262. PMC7806659, Figure 10
Candidate Homo sapiens genes, from OCR of the figure and alias matching: SYNJ1, MTOR, BAD, CASP9

Caption: Schematic of the proposed hypothesis model showing that miR-148a-3p positively regulates neuronal apoptosis via activating the PI3K-AKT signaling pathway by targeting SYNJ1. In chronic seizure or epilepsy tissue, neurons and astrocytes and even microglia may be affected by neurotransmitters, chemokines and inflammatory cytokines. Furthermore, activation of the PI3K-AKT signaling pathway play a central role in the process of the apoptotic death of neural cells and causes neuroinflammation, which eventually leads to seizures or epilepsy. Mir-148a-3p inhibitor can inhibit the expression of mir-148a-3p, thereby increasing the expression of the SYNJ1 gene, making dephosphorylating PIP3 into PIP2, inhibiting PI3K-AKT signaling pathway, and reducing cell apoptosis. Conversely, upregulation of miR-148a-3p could enhance the PI3K-AKT mediated apoptosis pathway and neuroinflammation and then cause neuroinflammation, leading to seizures and epilepsy.
